A biochemical reaction

## Equation
Catechol + Oxygen <=> cis,cis-Muconate

## Compounds
  Oxygen (C00007, O2)
  Catechol (C00090, C6H6O2)
  cis,cis-Muconate (C02480, C6H6O4)

## Substrate-product pairs
  Catechol / cis,cis-Muconate (RC00388)

## Pathways
  Benzoate degradation (map00362)
  Metabolic pathways (map01100)
  Microbial metabolism in diverse environments (map01120)
  Degradation of aromatic compounds (map01220)

## Modules
  Catechol ortho-cleavage, catechol => 3-oxoadipate (M00568)

The reaction described above: catechol:oxygen 1,2-oxidoreductase(decyclizing)
KEGG reaction R00817

## Enzymes
  1.99.2.3 Transferred to (EC 1.13.11.1)

## Orthologs
  catechol 1,2-dioxygenase (catA, K03381)

## Cross-references
  RHEA: 23855
